Curated chemical-gene interactions, Comparative Toxicogenomics Database
Organism: Mus musculus

The compound results in increased expression of protein:
- Gclc, Gsta1, Gsta2, Gsta3, Nqo1 (PMID 15570060)

The compound results in increased activity of protein:
- Nfe2l2 (PMID 15570060)

Interactions in context:
- the compound inhibits the reaction [Lipopolysaccharides results in increased expression of IL1B mRNA] (PMID 19159619)
- the compound inhibits the reaction [Lipopolysaccharides results in increased expression of IL6 mRNA] (PMID 19159619)
- the compound inhibits the reaction [Lipopolysaccharides results in increased phosphorylation of and results in increased degradation of NFKBIA protein] (PMID 19159619)
- the compound inhibits the reaction [Lipopolysaccharides results in increased expression of NOS2 mRNA] (PMID 19159619)
- the compound inhibits the reaction [Lipopolysaccharides results in increased expression of NOS2 protein] (PMID 19159619)
- the compound inhibits the reaction [Lipopolysaccharides results in increased expression of PTGS2 mRNA] (PMID 19159619)
- the compound inhibits the reaction [Lipopolysaccharides results in increased expression of PTGS2 protein] (PMID 19159619)
- the compound inhibits the reaction [Lipopolysaccharides affects the localization of RELA mRNA] (PMID 19159619)
- the compound inhibits the reaction [Lipopolysaccharides results in increased expression of TNF mRNA] (PMID 19159619)

Compound: Isothiocyanates (MeSH D017879)
